Operon: yqaBA
Species: Escherichia coli K-12 MG1655
Database: RegulonDB 14.5
Location: 2816512-2817503, reverse strand
Promoter sequences: the transcription start is the capital letter

Genes in order:
1. yqaB (b2690): fructose-1-phosphate phosphatase YqaB
2. yqaA (b2689): DedA family protein YqaA

Transcription units:
- yqaB, yqaA. Weak evidence, PMID 34903045.
